Organism: Homo sapiens

Regulation collected from pathway and interaction resources:
STAT3 (Signal transducer and activator of transcription 3) represses transcription of [this gene product] [TransmiR; PMID 28011625]

Target: hsa-miR-520d-3p
Identifier: MIMAT0002856